Kinetic measurements of one enzymatic reaction
Homo sapiens: S-methyl-5'-thioadenosine phosphorylase (EC 2.4.2.28), MTAP (Q13126). Source: Purification and characterization of 5'-deoxy-5'-methylthioadenosine (MTA) phosphorylase from human liver (PMID 1903946).
  forward direction; tissue liver; pH 7, 37 °C; concentration(5-Methylthio-D-ribose 1-phosphate) 0.0004 M, concentration(unknown compound) 4.444e-08 to 1.778e-07 M s^-1, Km(1-Deazaadenine) 2.9e-05 ± 4e-07 M

Reaction: 5-Methylthio-D-ribose 1-phosphate + 1-Deazaadenine <-> Phosphate + 5'-Deoxy-5'-(methylthio)-1-deazaadenosine (SABIO-RK)